Organism: Methanococcus maripaludis (strain DSM 14266 / JCM 13030 / NBRC 101832 / S2 / LL)

Sub-pathway: L-isoleucine from 2-oxobutanoate
Step 2 of 4: Ketol-acid reductoisomerase (NADP(+)), gene ilvC (MMP0654), UniProt Q6LZH4, EC 1.1.1.86
  (2R)-2,3-dihydroxy-3-methylbutanoate + NADP(+) = (2S)-2-acetolactate + NADPH + H(+) [RHEA:22068]
  (2R,3R)-2,3-dihydroxy-3-methylpentanoate + NADP(+) = (S)-2-ethyl-2-hydroxy-3-oxobutanoate + NADPH + H(+) [RHEA:13493]
  Cofactors: Mg(2+)
  Evidence for the pathway: by sequence model
Step 3 of 4: Dihydroxy-acid dehydratase, gene ilvD (MMP0318), UniProt Q6M0F3, EC 4.2.1.9
  (2R)-2,3-dihydroxy-3-methylbutanoate => 3-methyl-2-oxobutanoate + H2O [RHEA:24809]
  (2R,3R)-2,3-dihydroxy-3-methylpentanoate => (S)-3-methyl-2-oxopentanoate + H2O [RHEA:27694]
  Cofactors: [2Fe-2S] cluster, Mg(2+)
  Function: Functions in the biosynthesis of branched-chain amino acids. Catalyzes the dehydration of (2R,3R)-2,3-dihydroxy-3-methylpentanoate (2,3-dihydroxy-3-methylvalerate) into 2-oxo-3-methylpentanoate (2-oxo-3-methylvalerate) and of (2R)-2,3-dihydroxy-3-methylbutanoate (2,3-dihydroxyisovalerate) into 2-oxo-3-methylbutanoate (2-oxoisovalerate), the penultimate precursor to L-isoleucine and L-valine, respectively.
  Evidence for the pathway: by sequence model

Pathway: L-isoleucine biosynthesis (amino-acid biosynthesis) in Methanococcus maripaludis (strain DSM 14266 / JCM 13030 / NBRC 101832 / S2 / LL).
